(R)-8-oxocitronellyl enol (cpd38548) in ModelSEED biochemistry

formula C10H16O2, charge 0; SMILES C/C(C=O)=C\CC[C@@H](C)/C=C/O; InChIKey CUVKIWGKVWHEEO-YYSBFJSKSA-N

Synonyms: (2E,6R,7E)-8-hydroxy-2,6-dimethylocta-2,7-dienal

MetaCyc CPD-22371; ChEBI 144487

Formed in:
- NADPH + H+ + 8-Oxogeranial => NADP + (R)-8-oxocitronellyl enol (rxn55054)
Consumed in:
- (R)-8-oxocitronellyl enol => (-)-cis,trans-nepetalactol (rxn59627)